Complex: SMN1-TIMM50a complex
Species: Homo sapiens
Database: CORUM
Description: There are two isoforms of TIM50: The nuclear isoform TIM50a participates in the release of snRNPs and SMN from the Cajal body (this complex). The mitochondrial isoform is an essential component of the TIM23 complex and regulates mitochondrial integrity and cell death. Tim50a can form a complex with SMN in vivo. From in vitro binding studies, it is concluded that coilin, SmB' and SMN can interact with both Tim50a andTim50 isoforms, but the interaction of these proteins in vivo is likely regulated by their subcellular localization. The splice variant/isoform TIM50a/TIMM50a is strictly nuclear and enriched in speckles with snRNPs.
Synonyms: SMN1-TIM50a complex
Functions: nucleus; small nuclear ribonucleoprotein complex; snRNA transport
Disease: SMN is mutated in Spinal Muscular Atrophy
Cell line: HeLa cells
Purification: coimmunoprecipitation; pull down
Reference: PMID 16008839

Subunits (2):
- SMN1 (survival of motor neuron 1, telomeric): Survival motor neuron protein
- TIMM50 (translocase of inner mitochondrial membrane 50): Mitochondrial import inner membrane translocase subunit TIM50
